A lipid-related gene of Arabidopsis thaliana (LIPID MAPS Proteome Database).

EC Number: 2.3.1.198
Summary: Encodes a protein with glycerol-3-phosphate acyltransferase activity. Involved in cutin assembly. Is functional redundant of GPAT8.
Biophysicochemical Properties: Kinetic parameters: Vmax=58.92 pmol/min/mg enzyme {ECO:0000269 PubMed:12897259};
Catalytic Activity: An acyl-CoA + sn-glycerol 3-phosphate = CoA + a 2-acyl-sn-glycerol 3-phosphate. {ECO:0000269 PubMed:12897259, ECO:0000269 PubMed:20551224}.
Function: Esterifies acyl-group from acyl-ACP to the sn-2 position of glycerol-3-phosphate, a step in cutin biosynthesis. {ECO:0000269 PubMed:20551224}.
Similarity: Belongs to the GPAT/DAPAT family. {ECO:0000305}.
Subcellular Location: Membrane {ECO:0000305}; Multi-pass membrane protein {ECO:0000305}.
Tissue Specificity: Widely expressed at high level. Highly expressed in seedlings, developing seedlings and flower buds. {ECO:0000269 PubMed:12897259}.
KEGG pathways: Glycerolipid metabolism; Glycerophospholipid metabolism; Metabolic pathways
GO function: glycerol-3-phosphate 2-O-acyltransferase activity (IDA); phosphatase activity (IDA)
GO process: cutin biosynthetic process (IMP); dephosphorylation (IDA); phospholipid biosynthetic process (IEA)
GO component: integral component of membrane (IEA)
Domains: Phospholipid/glycerol acyltransferase

Together, these records describe GPAT4, bifunctional sn-glycerol-3-phosphate 2-O-acyltransferase/phosphatase (Arabidopsis thaliana).